Caffeate
KEGG compound C01481
Also called: Caffeic acid; 3,4-Dihydroxycinnamic acid

Properties:
- Formula: C9H8O4
- Exact mass: 180.0423
- Mol weight: 180.16

Comment:
- Generic compound in reaction hierarchy
- Usually trans-form
- Exists in cis and trans forms (the trans-form is shown here)

Cross-references:
- CAS: 331-39-5
- PubChem: 4652
- ChEBI: 16433 17395 36281
- KNApSAcK: C00000615
- PDB-CCD: DHC[PDBj]
- J-GLOBAL: J1.524E
